Functional cross-talk between the mevalonate (MVA, in blue) and methylerythritol phosphate (MEP, in green) pathways mediated by protein prenylation involved in signaling
Protein Prenylation Makeovers in Plants: Insights into Substrate Diversification. Quentin Chevalier, et al. Int J Mol Sci. 2025 Nov;26(21). PMC12609287, F3

Model of functional cross-talk between the mevalonate (MVA, in blue) and methylerythritol phosphate (MEP, in green) pathways mediated by protein prenylation involved in signaling. The MVA pathway (cytosolic) and the MEP pathway (plastidial) both contribute to the biosynthesis of isoprenoid diphosphates (FPP, GGPP), which serve as substrates for protein prenylation, but also for isoprenoid biosynthesis. Prenylated signaling proteins can, in turn, activate downstream transcriptional or metabolic programs that result in the biosynthesis of specialized metabolites. Interestingly, this regulatory link allows for scenarios where an MVA-derived metabolite depends on a MEP-derived prenylated signaling protein, or vice versa, thereby introducing a novel layer of functional cross-talk between the two pathways. Pharmacological inhibition of either pathway (e.g., by statins or fosmidomycin) can disrupt this interplay, potentially blocking the synthesis of metabolites that do not directly derive from the inhibited pathway
